A biochemical reaction

## Equation
OA-6129 C + H2O <=> Deacetylepithienamycin F + Pantothenate

## Compounds
  H2O (C00001, H2O)
  Pantothenate (C00864, C9H17NO5)
  OA-6129 C (C20814, C20H31N3O11S2)
  Deacetylepithienamycin F (C20816, C11H16N2O7S2)

## Substrate-product pairs
  Pantothenate / OA-6129 C (RC00090)
  OA-6129 C / Deacetylepithienamycin F (RC00096)

## Pathways
  Carbapenem biosynthesis (map00332)
  Biosynthesis of secondary metabolites (map01110)

This reaction is OA-6129-C amidohydrolase.
KEGG reaction R10752

## Enzymes
  (EC 3.5.1.-)

## Orthologs
  putative pantetheine hydrolase (cmmT, thnT, K18572)

## Comment
  proposed pathway
  not yet characterized sufficiently

## References
  Li R et al. Identification and characterization of the carbapenem MM 4550 and its gene cluster in Streptomyces argenteolus ATCC 11009. Chembiochem 15:320-31 (2014) PMID:24420617
